AKT(PKB) activation signaling ( IGF1 signaling pathway )

Organism: Homo sapiens
Source: INOH (Pathway Commons 12) MI0027250

PMID: 17641274

Steps in order:

Reaction 1: Phosphorylation
Equation: PIP2 -> PIP3
Compartment: plasma membrane (intrinsic to internal side of plasmamembrane)
Catalyst: p110 [plasma membrane (extrinsic to internal side of plasma membrane)]
Where:
  PIP2 = 1-phosphatidyl-1D-myo-inositol 4,5-bisphosphate
  PIP3 = 1-phosphatidyl-1D-myo-inositol 3,4,5-trisphosphate
  p110: any of PIK3CD, PIK3CB, PIK3CA
PMID: 16621671
Leads to: step 2, step 3

Reaction 2: Binding
Equation: Akt [cytosol] + PIP3 [plasma membrane (intrinsic to internal side of plasmamembrane)] -> PIP3:Akt {form 1} [plasma membrane]
Where:
  Akt: family of Homo sapiens AKT1, AKT3, AKT2; Caenorhabditis elegans akt-1; Drosophila melanogaster Akt
  PIP3:Akt {form 1} = complex of Akt, PIP3
PMID: 17641274
Leads to: step 4

Reaction 3: Binding
Equation: PDK1 [cytosol] + PIP3 [plasma membrane (intrinsic to internal side of plasmamembrane)] -> PIP3:PDK1 {form 1} [plasma membrane]
Where:
  PDK1: family of Homo sapiens PDPK1; Caenorhabditis elegans pdk-1; Drosophila melanogaster Pdk1
  PIP3:PDK1 {form 1} = complex of PIP3, PDK1
PMID: 17641274, 15734146
Leads to: step 4

Reaction 4: Phosphorylation
Equation: Akt -> Akt_p {phosphorylated at 308}
Compartment: plasma membrane (extrinsic to internal side of plasma membrane)
Catalyst: PDK1
Where:
  Akt_p: family of Homo sapiens AKT1, AKT3, AKT2; Caenorhabditis elegans akt-1; Drosophila melanogaster Akt
PMID: 12169433, 17641274, 15734146

Participating genes (7): AKT1, AKT2, AKT3, PDPK1, PIK3CA, PIK3CB, PIK3CD
Drosophila melanogaster genes: Akt, Pdk1
Caenorhabditis elegans genes: akt-1, pdk-1